iron (III) citrate (cpd30636) in ModelSEED biochemistry

Formed in:
- iron (III) citrate [inside] <=> iron (III) citrate [outside] (rxn39107)